TAS2R19: pathway-derived functional interactions
Reactome functional interaction network. Organism: Homo sapiens.

TAS2R19 is functionally linked, without direction, to [same complex, shared input] GNAI1, GNAI2, GNAI3, GNAT3, GNB1, GNG2.
TAS2R19 is inhibited by (-) [inhibition] GPSM1, GPSM3.